Pathway figure: Pygo function diagram in canonical Wnt signaling pathway and posttranslational modification (created using BioRender
Paper: Pygo-F773W Mutation Reveals Novel Functions beyond Wnt Signaling in Drosophila. Youfeng Li, et al. Int J Mol Sci. 2024 Jun;25(11). PMC11172468, F14
Possible Homo sapiens genes, matched automatically to the figure's text: CTNNB1, HNF4A, H1-0, H1-1, H1-2, H1-3, H1-4, H1-5, H1-6, H1-7, H1-8, H1-10, H2AB1, H2AJ, H2AZ2, H2AX, MACROH2A1, MACROH2A2, H2AZ1, H2AC1, H2AC6, H2AC7, H2AC12, H2AC14, H2AC21, H2AC20, H2AC25, H2BC1, H2BC3, H2BC5, H2BC9, H2BC11, H2BC12, H2BC13, H2BC14, H2BC15, H2BC17, H2BC18, H2BC19P, H2BC20P, H2BC21, H2BC26, H2BC12L, H2BW2, H2BW1, H3-4, H3-5, H4C7, WNT1, WNT2, WNT2B, WNT3, WNT3A, WNT4, WNT6, WNT7A, WNT7B, WNT8A, WNT8B, WNT9A, WNT9B, WNT10A, WNT10B, WNT11, WNT16, WNT5A, WNT5B, MYC, JUN, FOSL1, CCN4, PPARA, PPARD, PPARG, KMT2D, KMT2B, KAT2A, ERVK-8, ERVK-10, ERVK-9, ERVK-21, ERVK-18, ERVK-25, ERVK-24, ERVK-19

Caption: Pygo function diagram in canonical Wnt signaling pathway and posttranslational modification (created using BioRender.com)
